Pathway figure: De novo and salvage pathway synthesis of dTTP
Paper: Identification of a de novo thymidylate biosynthesis pathway in mammalian mitochondria. Donald D. Anderson, et al. Proc Natl Acad Sci U S A. 2011 Sep 13;108(37):15163-15168. PMC3174652, F1

Caption: De novo and salvage pathway synthesis of dTTP. There are two distinct pathways for dTTP synthesis. In the de novo pathway, SHMT catalyzes the conversion of serine and tetrahydrofolate (THF) to methyleneTHF and glycine. TYMS converts methyleneTHF and dUMP to dihydrofolate (DHF) and dTMP. DHF is converted to THF for subsequent rounds of dTMP synthesis in an NADPH-dependent reaction catalyzed by DHFR. In the salvage pathway, thymidine is phosphorylated by TK to form dTMP.
